Reaction: NADP(+) (MNXM5) + a very-long-chain 2,3-saturated fatty acyl-CoA (MNXM97287) = NADPH (MNXM738702) + a very-long-chain (2E)-enoyl-CoA (MNXM97288)
Not balanced or not checked.
Compounds:
- NADP(+) (MNXM5; chebi:58349), C21H25N7O17P3, charge -3, SMILES NC(=O)C1=CC=C[N+]([C@@H]2O[C@H](COP(=O)([O-])OP(=O)([O-])OC[C@H]3O[C@@H](N4C=NC5=C4N=CN=C5N)[C@H](OP(=O)([O-])[O-])[C@@H]3O)[C@@H](O)[C@H]2O)=C1
- a very-long-chain 2,3-saturated fatty acyl-CoA (MNXM97287; chebi:83724), C24H35N7O17P3S*, charge -4, SMILES [*]CCC(=O)SCCNC(=O)CCNC(=O)[C@H](O)C(C)(C)COP(=O)([O-])OP(=O)([O-])OC[C@H]1O[C@@H](N2C=NC3=C2N=CN=C3N)[C@H](O)[C@@H]1OP(=O)([O-])[O-]
- NADPH (MNXM738702; chebi:57783), C21H26N7O17P3, charge -4, SMILES NC(=O)C1=CN([C@@H]2O[C@H](COP(=O)([O-])OP(=O)([O-])OC[C@H]3O[C@@H](N4C=NC5=C4N=CN=C5N)[C@H](OP(=O)([O-])[O-])[C@@H]3O)[C@@H](O)[C@H]2O)C=CC1
- a very-long-chain (2E)-enoyl-CoA (MNXM97288; chebi:83728), C24H33N7O17P3S*, charge -4, SMILES [*]/C=C/C(=O)SCCNC(=O)CCNC(=O)[C@H](O)C(C)(C)COP(=O)([O-])OP(=O)([O-])OC[C@H]1O[C@@H](N2C=NC3=C2N=CN=C3N)[C@H](O)[C@@H]1OP(=O)([O-])[O-]

The same reaction in each source database:
- Rhea: a very-long-chain 2,3-saturated fatty acyl-CoA + NADP(+) = a very-long-chain (2E)-enoyl-CoA + NADPH + H(+)

Names: very-long-chain enoyl-CoA reductase
EC numbers: 1.3.1.93 (very-long-chain enoyl-CoA reductase)
Source identifiers: Rhea 14473
MetaNetX MNXR165667
